ERK cascade ( Insulin receptor signaling )

Organism: Homo sapiens
Source: INOH (Pathway Commons 12) MI0033580

Evidence (PubMed): 16916571

Steps in order:

Step 1. Phosphorylation
Equation: MEK1/2(MKK1/2) → MEK1/2(MKK1/2)_p {phosphorylated}
Takes place in: cytosol
Catalysed by: Raf_p_act {phosphorylated}
Where:
  MEK1/2(MKK1/2): family of Homo sapiens MAP2K2, MAP2K1; Caenorhabditis elegans mek-2; Drosophila melanogaster Dsor1
  MEK1/2(MKK1/2)_p: family of Homo sapiens MAP2K2, MAP2K1; Caenorhabditis elegans mek-2; Drosophila melanogaster Dsor1
  Raf_p_act: family of Homo sapiens RAF1, BRAF, ARAF; Caenorhabditis elegans lin-45; Drosophila melanogaster Raf
Evidence (PubMed): 16916571
Leads to: step 2

Step 2. Phosphorylation
Equation: ERK1/2 → ERK1/2_p {phosphorylated}
Takes place in: cytosol
Catalysed by: MEK1/2(MKK1/2)_p {phosphorylated}
Where:
  ERK1/2: family of Homo sapiens MAPK3, MAPK1; Caenorhabditis elegans mpk-1; Drosophila melanogaster rl
  ERK1/2_p: family of Homo sapiens MAPK3, MAPK1; Caenorhabditis elegans mpk-1; Drosophila melanogaster rl
Evidence (PubMed): 16916571
Leads to: step 3

Step 3. Translocation
Equation: ERK1/2_p {phosphorylated} [cytosol] → ERK1/2_p {phosphorylated} [nucleus]
Evidence (PubMed): 16916571, 18562239, 17018022
Leads to: step 4

Step 4. Phosphorylation
Equation: ELK-1 → ELK-1_p {phosphorylated}
Takes place in: nucleus
Catalysed by: ERK1/2_p {phosphorylated}
Where:
  ELK-1: any of ELK1
  ELK-1_p: any of ELK1
Evidence (PubMed): 16916571

Members (8): ARAF, BRAF, ELK1, MAP2K1, MAP2K2, MAPK1, MAPK3, RAF1
Caenorhabditis elegans genes: lin-45, mek-2, mpk-1
Drosophila melanogaster genes: Dsor1, Raf, rl